Carotenoid biosynthesis

ModelSEED model template for archaea, version 6. Each reaction is followed by the functional roles that bring it into a model.

2 Geranylgeranyl diphosphate => PPi + H+ + Prephytoene diphosphate (rxn01489; conditional)
  requires: Phytoene synthase (EC 2.5.1.32)
Prephytoene diphosphate => PPi + H+ + 15-cis-Phytoene (rxn02945; conditional)
  requires: Phytoene synthase (EC 2.5.1.32)
7,9,7',9'-Tetra-cis-lycopene <=> Lycopene (rxn07343; conditional)
  requires: Carotenoid cis-trans isomerase
Lycopene <=> gamma-Carotene (rxn03646; conditional)
  requires: Lycopene cyclase AND lycopene beta-cyclase (EC 5.5.1.19)
H2O + gamma-Carotene <=> 1'-Hydroxy-gamma-carotene (rxn07347; conditional)
S-Adenosyl-L-methionine + 3,4-Dehydrorhodopin <=> S-Adenosyl-homocysteine + H+ + Anhydrorhodovibrin (rxn07352; conditional)
H2O + Anhydrorhodovibrin <=> Rhodovibrin (rxn07353; conditional)
S-Adenosyl-L-methionine + Hydroxyspirilloxanthin <=> S-Adenosyl-homocysteine + H+ + Spirilloxanthin (rxn07355; conditional)
O2 + Spirilloxanthin => H2O + 2-Ketospirilloxanthin (rxn07356; conditional)
O2 + 2-Ketospirilloxanthin => H2O + 2,2'-Diketospirilloxanthin (rxn07357; conditional)
H2O + Neurosporene <=> Chloroxanthin (rxn07363; conditional)
S-Adenosyl-L-methionine + Demethylspheroidene <=> S-Adenosyl-homocysteine + H+ + Spheroidene (rxn07366; conditional)
H2O + Spheroidene <=> Hydroxyspheroidene (rxn07367; conditional)
O2 + Hydroxyspheroidene => H2O + Hydroxyspheroidenone (rxn07369; conditional)
H2O + Spheroidenone <=> Hydroxyspheroidenone (rxn07370; conditional)
H2O + Chlorobactene <=> Hydroxychlorobactene (rxn07374; conditional)
Dehydrosqualene => 6 H+ + 4,4'-Diaponeurosporene (rxn07468; conditional)
  requires: Dehydrosqualene desaturase (EC 1.14.99.-) (Diapophytoene desaturase) (4,4'-diapophytoene desaturase)
R.g.-Keto I <=> Thiothece-474 (rxn07639; gapfilling)
Thiothece-474 <=> Okenone (rxn07640; gapfilling)
Neurosporene <=> beta-Zeacarotene (rxn11625; conditional)
beta-Zeacarotene <=> 7,8-Dihydro-beta-carotene (rxn07646; conditional)
FADH2 + 4,4'-Diapolycopene => FAD + 4,4'-Diaponeurosporene + H+ (rxn16594; conditional)
  requires: Dehydrosqualene desaturase (EC 1.3.8.2)
NADH + O2 + H+ + Zeaxanthin => H2O + NAD + Antheraxanthin (rxn04755; conditional)
NADH + O2 + H+ + Antheraxanthin => H2O + NAD + Violaxanthin (rxn04756; conditional)
Violaxanthin <=> Neoxanthin (rxn04757; conditional)
Neoxanthin <=> 9'-cis-Neoxanthin (rxn04758; gapfilling)
9'-cis-Neoxanthin <=> 9-cis-Violaxanthin (rxn04760; conditional)
O2 + 9-cis-Violaxanthin => Xanthoxin + C25-Epoxy-apo-aldehyde (rxn04762; conditional)
NAD + Xanthoxin <=> NADH + H+ + Abscisic aldehyde (rxn04763; conditional)
H2O + O2 + Abscisic aldehyde => H2O2 + H+ + (-)-ABA (rxn04766; conditional)
NADPH + O2 + H+ + (-)-ABA => H2O + NADP + 8'-Hydroxyabscisate (rxn04981; conditional)
8'-Hydroxyabscisate <=> Phaseic acid (rxn07407; gapfilling)
Violaxanthin <=> 9-cis-Violaxanthin (rxn04759; gapfilling)
O2 + 9'-cis-Neoxanthin => Xanthoxin + C25-Allenic-apo-aldehyde (rxn04761; conditional)
delta-Carotene <=> alpha-Carotene (rxn04771; conditional)
delta-Carotene <=> Lycopene (rxn04772; conditional)
delta-Carotene <=> epsilon-Carotene (rxn07631; conditional)
L-Ascorbate + Violaxanthin <=> H2O + Dehydroascorbate + Antheraxanthin (rxn04962; conditional)
L-Ascorbate + Antheraxanthin <=> H2O + Dehydroascorbate + Zeaxanthin (rxn04963; conditional)
NADPH + O2 + H+ + Zeaxanthin => H2O + NADP + Antheraxanthin (rxn04978; conditional)
NADPH + O2 + H+ + Antheraxanthin => H2O + NADP + Violaxanthin (rxn04979; conditional)
Violaxanthin <=> Capsorubin (rxn05068; conditional)
Prephytoene diphosphate => PPi + H+ + Phytoene (rxn05031; conditional)
  requires: Phytoene synthase (EC 2.5.1.32)
Antheraxanthin <=> Capsanthin (rxn05069; conditional)
H2O + Lycopene <=> Rhodopin (rxn07350; conditional)
S-Adenosyl-L-methionine + Rhodopin <=> S-Adenosyl-homocysteine + H+ + 3,4-Dihydroanhydrorhodovibrin (rxn07358; conditional)
H2O + 3,4-Dihydroanhydrorhodovibrin <=> 3',4'-Dihydrorhodovibrin (rxn07359; conditional)
S-Adenosyl-L-methionine + 3',4'-Dihydrorhodovibrin <=> S-Adenosyl-homocysteine + H+ + 3,4,3',4'-Tetrahydrospirilloxanthin (rxn07360; conditional)
O2 + Spheroidene => H2O + Spheroidenone (rxn07368; conditional)
2 UDP-glucose + Zeaxanthin <=> 2 UDP + Zeaxanthin diglucoside (rxn07405; conditional)
UDP-glucose + H+ + (-)-ABA <=> UDP + Abscisic acid glucose ester (rxn07406; conditional)
gamma-Carotene <=> beta-Carotene (rxn11574; conditional)